Curated chemical-gene interactions, Comparative Toxicogenomics Database
Organism: Mus musculus

The compound results in increased expression of mRNA:
- Col10a1, Runx2 (PMID 27050768)

The compound results in increased expression of protein:
- Col10a1, Runx2 (PMID 27050768)

Interactions in context:
- FBN1 protein affects the reaction [Phenylephrine results in increased secretion of the compound metabolite] (PMID 17641673)
- PTGS1 results in increased chemical synthesis of the compound (PMID 15863457)
- [Celecoxib results in decreased activity of PTGS2 protein] which results in decreased abundance of the compound (PMID 27050768)
- [N-(2-cyclohexyloxy-4-nitrophenyl)methanesulfonamide results in decreased activity of PTGS2 protein] which results in decreased abundance of the compound (PMID 27050768)
- PTGS2 results in increased chemical synthesis of the compound (PMID 15863457)

Compound: Thromboxane A2 (MeSH D013928)
